BioModels BIOMD0000000866, file MM-p52.xml: Simon2019 - NIK-dependent p100 processing into p52, Michaelis-Menten, SBML 2v4

Organism: Homo sapiens

This model represents NIK-dependent p100 processing into p52 with Michaelis-Menten kinetics. While this model shows identical dose-response to the mass action representation, when IkBd degradation is included the dose-response is no-longer monotonic in mass action models due to substrate complex competition.
Publication: Substrate complex competition is a regulatory motif that allows NFκB RelA to license but not amplify NFκB RelB | Simon Mitchell, Alexander Hoffmann | Proceedings of the National Academy of Sciences of the United States of America , 4/ 2019 , DOI: 10.1073/pnas.1816000116 | Institute for Quantitative and Computational Biosciences, University of California, Los Angeles, CA 90095 | Signaling pathways often share molecular components, tying the activity of one pathway to the functioning of another. In the NFκB signaling system, distinct kinases mediate inflammatory and developmental signaling via RelA and RelB, respectively. Although the substrates of the developmental, so-called noncanonical, pathway are induced by inflammatory/canonical signaling, crosstalk is limited. Through dynamical systems modeling, we identified the underlying regulatory mechanism. We found that as the substrate of the noncanonical kinase NIK, the nfkb2 gene product p100, transitions from a monomer to a multimeric complex, it may compete with and inhibit p100 processing to the active p52. Although multimeric complexes of p100 (IκBδ) are known to inhibit preexisting RelA:p50 through sequestration, here we report that p100 complexes can inhibit the enzymatic formation of RelB:p52. We show that the dose–response systems properties of this complex substrate competition motif are poorly accounted for by standard Michaelis–Menten kinetics, but require more detailed mass action formulations. In sum, although tonic inflammatory signaling is required for adequate expression of the noncanonical pathway precursors, the substrate complex competition motif identified here can prevent amplification of the active RelB:p52 dimer in elevated inflammatory conditions to ensure reliable RelB-dependent developmental signaling independent of inflammatory context.

Compartments: compartment (size 1)

Species
- p100t: initial 2.5; fixed; Ensembl ENSG00000077150
- p100: initial 0; UniProt Q00653 NFKB2
- p52: initial 0; UniProt Q00653 NFKB2
- NIK: initial 10; UniProt Q99558 MAP3K14

Reactions
1. p100 mRNA Expressions: p100t => p100
   rate = compartment * k1 * p100t
   with k1 = 0.2
2. p100 processing: p100 => p52
   modifier: NIK (raises the rate)
   rate = compartment * MM_Kcat(NIK, kcat, p100, Km)
   with kcat = 0.05, Km = 10
3. p52 degradation: p52 => (nothing)
   rate = compartment * k1 * p52
   with k1 = 0.00038
4. p100 degradation: p100 => (nothing)
   rate = compartment * k1 * p100
   with k1 = 0.00038

Functions
- MM_Kcat(E, kcat, S, Km) = E * kcat * S / (Km + S)